# NOSTRIN
Organism: Homo sapiens
Identifier: Q8IVI9
Protein name: Nostrin

Regulation collected from pathway and interaction resources:
- Signalling regulators without a cited paper, each activates NOSTRIN: THBD [Wang]
- STAT3 (Signal transducer and activator of transcription 3) represses transcription of NOSTRIN [ExTRI, NTNU.Curated; PMID 21183735]
- Binding partners, no direction known: APC [SPIKE; PMID 20936779]; FGFR1 [IntAct, Lit-BM-17; PMID 22751148]; NOS3 [HINT, HPRD, IntAct, Lit-BM-17; PMID 12446846, 16234328]

Intercellular roles and location: intracellular, intracellular intercellular related, plasma membrane